Pathway figure: A schematic presentation of the Hedgehog signaling pathway and the drugs that interfere with this pathway in DTF
Paper: Activated Signaling Pathways and Targeted Therapies in Desmoid-Type Fibromatosis: A Literature Review. Milea J. M. Timbergen, et al. Front Oncol. 2019;9:397. PMC6534064, F2
Possible Homo sapiens genes, matched automatically to the figure's text: SHH, DHH, IHH, SMO, HHIP, SHB

Caption: A schematic presentation of the Hedgehog signaling pathway and the drugs that interfere with this pathway in DTF. The graph depicts that inhibition of the Hedgehog pathway, by SMO inhibitors, works by blockage of Smoothened (SMO), a key regulator of downstream signaling by GLI transcription factors. The compound triparanol is known for inhibition of the cholesterol biosynthesis but can also interfere with Hedgehog signaling molecules including the Hedgehog ligand receptor Patched 1.
